Gutta-Percha
Rattus norvegicus, Comparative Toxicogenomics Database, MeSH D006171

Gutta-Percha results in decreased expression of mRNA:
- Dspp (PMID 23791256)

Effects on cell and tissue processes:
- Gutta-Percha results in increased alkaline phosphatase activity, in Odontoblasts, Cell Line (PMID 23791256)
- Gutta-Percha results in increased cell differentiation, in Odontoblasts, Cell Line (PMID 23791256)
